# The MceB Immunity Protein (MceB) Family (TC 9.B.81)

Transporter Classification Database family. Class 9: Incompletely Characterized Transport Systems; subclass 9.B: Putative transport proteins.

The MceB protein of Klebsiella pneumoniae protects the cells against the toxic endogenous MceE protein, the precursor of microcin E492, and against this exogenous microcin (Bieler et al., 2006; Lagos et al., 1999; 2001). Its mechanism of action is not known, but it is a cytoplasmic membrane protein with three putative TMSs.